1-deoxy-D-xylulose 5-phosphate biosynthesis in Neisseria meningitidis serogroup C (strain 053442)

Class: Metabolic intermediate biosynthesis

Sub-pathway: 1-deoxy-D-xylulose 5-phosphate from D-glyceraldehyde 3-phosphate and pyruvate
Step 1 of 1: 1-deoxy-D-xylulose-5-phosphate synthase, gene dxs (NMCC_0354), UniProt A9M1G3, EC 2.2.1.7
  D-glyceraldehyde 3-phosphate + pyruvate + H(+) = 1-deoxy-D-xylulose 5-phosphate + CO2 [RHEA:12605]
  Cofactors: Mg(2+), thiamine diphosphate
  Function: Catalyzes the acyloin condensation reaction between C atoms 2 and 3 of pyruvate and glyceraldehyde 3-phosphate to yield 1-deoxy-D-xylulose-5-phosphate (DXP).
  Evidence for the pathway: by sequence model
